SUI1 (SGD:S000005188)
Organism: Saccharomyces cerevisiae S288C
Type: Gene Ontology causal activity model

Annotated activities:
- SUI1 acts in regulation of translational fidelity [PMID 19751744]
- SUI1 acts in formation of translation preinitiation complex [PMID 17434125]
- SUI1 acts in maintenance of translational fidelity [PMID 9488467]
- SUI1 has ribosomal small subunit binding [PMID 12860115]
- SUI1 has translation initiation factor activity [PMID 12008673]
- SUI1 has translation initiation factor binding; input SUI3 [PMID 15145951]
- SUI1 has translation initiation factor binding; input TIF4632 [PMID 12861028]
- SUI1 has translation initiation factor binding; input NIP1 [PMID 15145951]
- SUI1 has translation initiation factor binding; input TIF5 [PMID 15145951]
- SUI1 has translation initiation factor binding [PMID 15145951]
Other statements:
- SUI1 (part of eukaryotic 43S preinitiation complex) [PMID 12008673]
- SUI1 (part of multi-eIF complex) [PMID 11018020]